One subsystem of iECBD_1354, a genome-scale metabolic model of Escherichia coli 'BL21-Gold(DE3)pLysS AG': 10 reactions and 9 genes.

1. Phosphoribosylpyrophosphate synthetase, EC 2.7.6.1
   ATP + Alpha-D-Ribose 5-phosphate <=> AMP + H+ + 5-Phospho-alpha-D-ribose 1-diphosphate  (cytosol)
   Genes: ECBD_2414
   MetaNetX MNXR103215

2. ATP phosphoribosyltransferase, EC 2.4.2.17
   ATP + 5-Phospho-alpha-D-ribose 1-diphosphate => Diphosphate + 1-(5-Phosphoribosyl)-ATP  (cytosol)
   Genes: ECBD_1640
   Rhea 18476, 18475; KEGG R01071; MetaNetX MNXR96132

3. Phosphoribosyl-ATP pyrophosphatase, EC 3.6.1.31
   H2O + 1-(5-Phosphoribosyl)-ATP => H+ + Diphosphate + 1-(5-Phosphoribosyl)-AMP  (cytosol)
   Genes: ECBD_1633
   Rhea 22829, 22828; KEGG R04035; MetaNetX MNXR103155

4. Phosphoribosyl-AMP cyclohydrolase, EC 3.5.4.19
   H2O + 1-(5-Phosphoribosyl)-AMP => 1-(5-Phosphoribosyl)-5-[(5-phosphoribosylamino)methylideneamino]imidazole-4-carboxamide  (cytosol)
   Genes: ECBD_1633
   Rhea 20049, 20050; KEGG R04037; MetaNetX MNXR103154

5. 1-(5-phosphoribosyl)-5-[(5-phosphoribosylamino)methylideneamino)imidazole-4-carboxamide isomerase, EC 5.3.1.16
   1-(5-Phosphoribosyl)-5-[(5-phosphoribosylamino)methylideneamino]imidazole-4-carboxamide <=> 5-[(5-phospho-1-deoxyribulos-1-ylamino)methylideneamino]-1-(5-phosphoribosyl)imidazole-4-carboxamide  (cytosol)
   Genes: ECBD_1635
   Rhea 15471, 15472; KEGG R04640; MetaNetX MNXR103169

6. Imidazole-glycerol-3-phosphate synthase, EC 4.1.3.-, 2.4.2.-
   L-Glutamine + 5-[(5-phospho-1-deoxyribulos-1-ylamino)methylideneamino]-1-(5-phosphoribosyl)imidazole-4-carboxamide => 5-Amino-1-(5-Phospho-D-ribosyl)imidazole-4-carboxamide + D-erythro-1-(Imidazol-4-yl)glycerol 3-phosphate + L-Glutamate + H+  (cytosol)
   Genes: ECBD_1636 and ECBD_1634
   Rhea 24796, 24794; KEGG R04558; MetaNetX MNXR100811

7. Imidazoleglycerol-phosphate dehydratase, EC 4.2.1.19
   D-erythro-1-(Imidazol-4-yl)glycerol 3-phosphate => H2O + 3-(Imidazol-4-yl)-2-oxopropyl phosphate  (cytosol)
   Genes: ECBD_1637
   Rhea 11041, 11043; KEGG R03457; MetaNetX MNXR100813

8. Histidinol-phosphate transaminase, EC 2.6.1.9
   L-Glutamate + 3-(Imidazol-4-yl)-2-oxopropyl phosphate => 2-Oxoglutarate + L-Histidinol phosphate  (cytosol)
   Genes: ECBD_1638
   Rhea 23747, 23745; KEGG R03243; MetaNetX MNXR95852

9. Histidinol-phosphatase, EC 3.1.3.15
   H2O + L-Histidinol phosphate => L-Histidinol + Phosphate  (cytosol)
   Genes: ECBD_1637
   Rhea 14466, 14467; KEGG R03013; MetaNetX MNXR100642

10. Histidinol dehydrogenase, EC 1.1.1.23
   H2O + L-Histidinol + 2 NAD+ => 3 H+ + L-Histidine + 2 NADH  (cytosol)
   Genes: ECBD_1639
   Rhea 20641, 20642; KEGG R01158; MetaNetX MNXR100587

Genes: ECBD_1640, ECBD_1636, ECBD_1634, ECBD_1639, ECBD_1637, ECBD_1638, ECBD_1633, ECBD_1635, ECBD_2414

Subsystem: Histidine Metabolism